Reactions of EC class 3.4.14 outside named pathways (BKMS-react)

- dipeptidyl-dipeptidase (EC 3.4.14.6): Ala-Gly-Ala-Gly + H2O = 2 Ala-Gly
   note: Preferential release of dipeptides from a tetrapeptide, e.g. Ala-GlyAla-Gly. Acts more slowly on Ala-AlaAla-Ala and Gly-GlyGly-Gly.  A thiol-activated peptidase from cabbage (Brassica oleracea). Tetrapeptides are formed from Ala-Ala, Gly-Gly, Ala-Gly and Gly-Ala.; natural substrates
   ids: MetaCyc DIPEPTIDYL-DIPEPTIDASE-RXN; BRENDA BS36650
- gamma-D-glutamyl-L-lysine dipeptidyl-peptidase (EC 3.4.14.13): L-Ala-gamma-D-Glu-L-Lys + H2O = L-Ala-D-Glu + L-Lys
   note: natural substrates
   ids: BRENDA BS430288
- dipeptidyl-peptidase I (EC 3.4.14.1): dipeptidyl-peptidase I substrate + H2O = dipeptide + peptide + H+
   note: natural substrates, generic, protein
   ids: MetaCyc 3.4.14.1-RXN
- tripeptidyl-peptidase II (EC 3.4.14.10): tripeptidyl-peptidase II substrate + H2O = tripeptide + peptide + H+
   note: natural substrates, generic, protein
   ids: MetaCyc 3.4.14.10-RXN
- Xaa-Pro dipeptidyl-peptidase (EC 3.4.14.11): Xaa-Pro dipeptidyl-peptidase substrate + H2O = dipeptide with a C-terminal L-proline + peptide
   note: natural substrates, generic, protein
   ids: MetaCyc 3.4.14.11-RXN
- Xaa-Xaa-Pro tripeptidyl-peptidase (EC 3.4.14.12): H2O + peptide with proline in the third position = tripeptide with C-terminal L-proline + peptide
   note: natural substrates, generic, protein
   ids: MetaCyc 3.4.14.12-RXN
- dipeptidyl-peptidase II (EC 3.4.14.2): dipeptidyl-peptidase II substrate + H2O = dipeptide + peptide + H+
   note: natural substrates, generic, protein
   ids: MetaCyc 3.4.14.2-RXN
- dipeptidyl-peptidase III (EC 3.4.14.4): dipeptidyl-peptidase III substrate + H2O = peptide + dipeptide + H+
   note: natural substrates, generic, protein
   ids: MetaCyc 3.4.14.4-RXN
- dipeptidyl-peptidase IV (EC 3.4.14.5): dipeptidyl-peptidase IV substrate + H2O = dipeptide + peptide + H+
   note: natural substrates, generic, protein
   ids: MetaCyc 3.4.14.5-RXN
- dipeptidyl-dipeptidase (EC 3.4.14.6): tetrapeptide + H2O = dipeptide
   note: natural substrates, generic
   ids: MetaCyc 3.4.14.6-RXN
- tripeptidyl-peptidase I (EC 3.4.14.9): tripeptidyl-peptidase I substrate + H2O = peptide + tripeptide + H+
   note: natural substrates, generic, protein
   ids: MetaCyc 3.4.14.9-RXN
- gamma-D-glutamyl-L-lysine dipeptidyl-peptidase (EC 3.4.14.13): peptide with an N-terminal L-Ala-gamma-D-Glu-L-lys + H2O = L-alanyl-D-glutamate + peptide with an N-terminal L-lysine
   note: natural substrates, generic, protein
   ids: MetaCyc RXN-16287
-  (EC 3.4.14): dipeptidyl-peptidase substrate + H2O = dipeptide + peptide + H+
   note: natural substrates, generic, protein
   ids: MetaCyc RXN-22457
- [mycofactocin precursor peptide] peptidase (EC 3.4.14.14): precursor peptide MftA-glycyl-3-amino-5-[(4-hydroxyphenyl)methyl]-4,4-dimethylpyrrolidin-2-one + H2O = MftA(1-28) + 3-amino-5-[(4-hydroxyphenyl)methyl]-4,4-dimethyl-2-pyrrolidinone
   note: natural substrates, generic
   ids: BRENDA BS458677
- dipeptidyl-peptidase III (EC 3.4.14.4): more = more
   note: natural substrates, generic
   ids: BRENDA BS1440
- gamma-D-glutamyl-L-lysine dipeptidyl-peptidase (EC 3.4.14.13): L-Ala-gamma-D-Glu-L-Lys-D-Ala-D-Ala + H2O = L-Ala-D-Glu + L-Lys-D-Ala-D-Ala
   note: natural substrates
   ids: BRENDA BS429283
- dipeptidyl-peptidase IV (EC 3.4.14.5): peptide YY + H2O = peptide YY fragment 3-36
   note: natural substrates, generic, protein
   ids: BRENDA BS402832
- dipeptidyl-peptidase II (EC 3.4.14.2): Arg-Pro-Lys-Pro + H2O = Arg-Pro + Lys-Pro
   note: natural substrates
   ids: BRENDA BS390173
- [mycofactocin precursor peptide] peptidase (EC 3.4.14.14): oxidatively decarboxylated precursor peptide MftA + H2O = precursor peptide MftA(1-28) + 3-amino-5-[(4-hydroxyphenyl)methyl]-4,4-dimethylpyrrolidin-2-one
   note: natural substrates, generic
   ids: BRENDA BS458671